N-(1,3-dimethylbutyl)-N'-phenyl-p-phenylenediamine quinone (part 4 of 8)
Mus musculus, Comparative Toxicogenomics Database, MeSH C000729973

- [N-(1,3-dimethylbutyl)-N'-phenyl-1,4-phenylenediamine results in increased abundance of N-(1,3-dimethylbutyl)-N'-phenyl-p-phenylenediamine quinone] which results in decreased expression of HIF1A mRNA (PMID 38574660)
- [N-(1,3-dimethylbutyl)-N'-phenyl-1,4-phenylenediamine results in increased abundance of N-(1,3-dimethylbutyl)-N'-phenyl-p-phenylenediamine quinone] which results in increased expression of HMCN2 mRNA (PMID 38574660)
- [N-(1,3-dimethylbutyl)-N'-phenyl-1,4-phenylenediamine results in increased abundance of N-(1,3-dimethylbutyl)-N'-phenyl-p-phenylenediamine quinone] which results in decreased expression of HMG20A mRNA (PMID 38574660)
- [N-(1,3-dimethylbutyl)-N'-phenyl-1,4-phenylenediamine results in increased abundance of N-(1,3-dimethylbutyl)-N'-phenyl-p-phenylenediamine quinone] which results in decreased expression of HMGB1 mRNA (PMID 38574660)
- [N-(1,3-dimethylbutyl)-N'-phenyl-1,4-phenylenediamine results in increased abundance of N-(1,3-dimethylbutyl)-N'-phenyl-p-phenylenediamine quinone] which results in increased expression of HMGB1-RS17 mRNA (PMID 38574660)
- [N-(1,3-dimethylbutyl)-N'-phenyl-1,4-phenylenediamine results in increased abundance of N-(1,3-dimethylbutyl)-N'-phenyl-p-phenylenediamine quinone] which results in decreased expression of HMGB3 mRNA (PMID 38574660)
- [N-(1,3-dimethylbutyl)-N'-phenyl-1,4-phenylenediamine results in increased abundance of N-(1,3-dimethylbutyl)-N'-phenyl-p-phenylenediamine quinone] which results in decreased expression of HMGN2 mRNA (PMID 38574660)
- [N-(1,3-dimethylbutyl)-N'-phenyl-1,4-phenylenediamine results in increased abundance of N-(1,3-dimethylbutyl)-N'-phenyl-p-phenylenediamine quinone] which results in decreased expression of HMGN5 mRNA (PMID 38574660)
- [N-(1,3-dimethylbutyl)-N'-phenyl-1,4-phenylenediamine results in increased abundance of N-(1,3-dimethylbutyl)-N'-phenyl-p-phenylenediamine quinone] which results in decreased expression of HNRNPDL mRNA (PMID 38574660)
- [N-(1,3-dimethylbutyl)-N'-phenyl-1,4-phenylenediamine results in increased abundance of N-(1,3-dimethylbutyl)-N'-phenyl-p-phenylenediamine quinone] which results in decreased expression of HOOK3 mRNA (PMID 38574660)
- [N-(1,3-dimethylbutyl)-N'-phenyl-1,4-phenylenediamine results in increased abundance of N-(1,3-dimethylbutyl)-N'-phenyl-p-phenylenediamine quinone] which results in increased expression of HOTAIRM1 mRNA (PMID 38574660)
- [N-(1,3-dimethylbutyl)-N'-phenyl-1,4-phenylenediamine results in increased abundance of N-(1,3-dimethylbutyl)-N'-phenyl-p-phenylenediamine quinone] which results in increased expression of HPCAL4 mRNA (PMID 38574660)
- [N-(1,3-dimethylbutyl)-N'-phenyl-1,4-phenylenediamine results in increased abundance of N-(1,3-dimethylbutyl)-N'-phenyl-p-phenylenediamine quinone] which results in increased expression of HSPB7 mRNA (PMID 38574660)
- [N-(1,3-dimethylbutyl)-N'-phenyl-1,4-phenylenediamine results in increased abundance of N-(1,3-dimethylbutyl)-N'-phenyl-p-phenylenediamine quinone] which results in increased expression of HSPB9 mRNA (PMID 38574660)
- [N-(1,3-dimethylbutyl)-N'-phenyl-1,4-phenylenediamine results in increased abundance of N-(1,3-dimethylbutyl)-N'-phenyl-p-phenylenediamine quinone] which results in increased expression of HSPBP1 mRNA (PMID 38574660)
- [N-(1,3-dimethylbutyl)-N'-phenyl-1,4-phenylenediamine results in increased abundance of N-(1,3-dimethylbutyl)-N'-phenyl-p-phenylenediamine quinone] which results in decreased expression of HTATSF1 mRNA (PMID 38574660)
- [N-(1,3-dimethylbutyl)-N'-phenyl-1,4-phenylenediamine results in increased abundance of N-(1,3-dimethylbutyl)-N'-phenyl-p-phenylenediamine quinone] which results in increased expression of HYPM mRNA (PMID 38574660)
- [N-(1,3-dimethylbutyl)-N'-phenyl-1,4-phenylenediamine results in increased abundance of N-(1,3-dimethylbutyl)-N'-phenyl-p-phenylenediamine quinone] which results in decreased expression of IBTK mRNA (PMID 38574660)
- [N-(1,3-dimethylbutyl)-N'-phenyl-1,4-phenylenediamine results in increased abundance of N-(1,3-dimethylbutyl)-N'-phenyl-p-phenylenediamine quinone] which results in increased expression of IDE mRNA (PMID 38574660)
- [N-(1,3-dimethylbutyl)-N'-phenyl-1,4-phenylenediamine results in increased abundance of N-(1,3-dimethylbutyl)-N'-phenyl-p-phenylenediamine quinone] which results in increased expression of IFT27 mRNA (PMID 38574660)
- [N-(1,3-dimethylbutyl)-N'-phenyl-1,4-phenylenediamine results in increased abundance of N-(1,3-dimethylbutyl)-N'-phenyl-p-phenylenediamine quinone] which results in increased expression of IFT43 mRNA (PMID 38574660)
- [N-(1,3-dimethylbutyl)-N'-phenyl-1,4-phenylenediamine results in increased abundance of N-(1,3-dimethylbutyl)-N'-phenyl-p-phenylenediamine quinone] which results in increased expression of IGFBP5 mRNA (PMID 38574660)
- [N-(1,3-dimethylbutyl)-N'-phenyl-1,4-phenylenediamine results in increased abundance of N-(1,3-dimethylbutyl)-N'-phenyl-p-phenylenediamine quinone] which results in decreased expression of ILDR1 mRNA (PMID 38574660)
- [N-(1,3-dimethylbutyl)-N'-phenyl-1,4-phenylenediamine results in increased abundance of N-(1,3-dimethylbutyl)-N'-phenyl-p-phenylenediamine quinone] which results in increased expression of INPP5D mRNA (PMID 38574660)
- [N-(1,3-dimethylbutyl)-N'-phenyl-1,4-phenylenediamine results in increased abundance of N-(1,3-dimethylbutyl)-N'-phenyl-p-phenylenediamine quinone] which results in increased expression of INPP5J mRNA (PMID 38574660)
- [N-(1,3-dimethylbutyl)-N'-phenyl-1,4-phenylenediamine results in increased abundance of N-(1,3-dimethylbutyl)-N'-phenyl-p-phenylenediamine quinone] which results in decreased expression of INTS2 mRNA (PMID 38574660)
- [N-(1,3-dimethylbutyl)-N'-phenyl-1,4-phenylenediamine results in increased abundance of N-(1,3-dimethylbutyl)-N'-phenyl-p-phenylenediamine quinone] which results in decreased expression of IPO7 mRNA (PMID 38574660)
- [N-(1,3-dimethylbutyl)-N'-phenyl-1,4-phenylenediamine results in increased abundance of N-(1,3-dimethylbutyl)-N'-phenyl-p-phenylenediamine quinone] which results in increased expression of IQCF1 mRNA (PMID 38574660)
- [N-(1,3-dimethylbutyl)-N'-phenyl-1,4-phenylenediamine results in increased abundance of N-(1,3-dimethylbutyl)-N'-phenyl-p-phenylenediamine quinone] which results in increased expression of IQCF6 mRNA (PMID 38574660)
- [N-(1,3-dimethylbutyl)-N'-phenyl-1,4-phenylenediamine results in increased abundance of N-(1,3-dimethylbutyl)-N'-phenyl-p-phenylenediamine quinone] which results in increased expression of IRF8 mRNA (PMID 38574660)
- [N-(1,3-dimethylbutyl)-N'-phenyl-1,4-phenylenediamine results in increased abundance of N-(1,3-dimethylbutyl)-N'-phenyl-p-phenylenediamine quinone] which results in increased expression of IRGC mRNA (PMID 38574660)
- [N-(1,3-dimethylbutyl)-N'-phenyl-1,4-phenylenediamine results in increased abundance of N-(1,3-dimethylbutyl)-N'-phenyl-p-phenylenediamine quinone] which results in decreased expression of IRS1 mRNA (PMID 38574660)
- [N-(1,3-dimethylbutyl)-N'-phenyl-1,4-phenylenediamine results in increased abundance of N-(1,3-dimethylbutyl)-N'-phenyl-p-phenylenediamine quinone] which results in decreased expression of ITGA6 mRNA (PMID 38574660)
- [N-(1,3-dimethylbutyl)-N'-phenyl-1,4-phenylenediamine results in increased abundance of N-(1,3-dimethylbutyl)-N'-phenyl-p-phenylenediamine quinone] which results in increased expression of ITGB4 mRNA (PMID 38574660)
- [N-(1,3-dimethylbutyl)-N'-phenyl-1,4-phenylenediamine results in increased abundance of N-(1,3-dimethylbutyl)-N'-phenyl-p-phenylenediamine quinone] which results in increased expression of ITPK1 mRNA (PMID 38574660)
- [N-(1,3-dimethylbutyl)-N'-phenyl-1,4-phenylenediamine results in increased abundance of N-(1,3-dimethylbutyl)-N'-phenyl-p-phenylenediamine quinone] which results in increased expression of ITPR3OS mRNA (PMID 38574660)
- [N-(1,3-dimethylbutyl)-N'-phenyl-1,4-phenylenediamine results in increased abundance of N-(1,3-dimethylbutyl)-N'-phenyl-p-phenylenediamine quinone] which results in decreased expression of IVD mRNA (PMID 38574660)
- [N-(1,3-dimethylbutyl)-N'-phenyl-1,4-phenylenediamine results in increased abundance of N-(1,3-dimethylbutyl)-N'-phenyl-p-phenylenediamine quinone] which results in decreased expression of JADE1 mRNA (PMID 38574660)
- [N-(1,3-dimethylbutyl)-N'-phenyl-1,4-phenylenediamine results in increased abundance of N-(1,3-dimethylbutyl)-N'-phenyl-p-phenylenediamine quinone] which results in decreased expression of JADE3 mRNA (PMID 38574660)
- [N-(1,3-dimethylbutyl)-N'-phenyl-1,4-phenylenediamine results in increased abundance of N-(1,3-dimethylbutyl)-N'-phenyl-p-phenylenediamine quinone] which results in decreased expression of JAK1 mRNA (PMID 38574660)
- [N-(1,3-dimethylbutyl)-N'-phenyl-1,4-phenylenediamine results in increased abundance of N-(1,3-dimethylbutyl)-N'-phenyl-p-phenylenediamine quinone] which results in increased expression of JAK3 mRNA (PMID 38574660)
- [N-(1,3-dimethylbutyl)-N'-phenyl-1,4-phenylenediamine results in increased abundance of N-(1,3-dimethylbutyl)-N'-phenyl-p-phenylenediamine quinone] which results in increased expression of KANK3 mRNA (PMID 38574660)
- [N-(1,3-dimethylbutyl)-N'-phenyl-1,4-phenylenediamine results in increased abundance of N-(1,3-dimethylbutyl)-N'-phenyl-p-phenylenediamine quinone] which results in decreased expression of KAT2B mRNA (PMID 38574660)
- [N-(1,3-dimethylbutyl)-N'-phenyl-1,4-phenylenediamine results in increased abundance of N-(1,3-dimethylbutyl)-N'-phenyl-p-phenylenediamine quinone] which results in increased expression of KCNG4 mRNA (PMID 38574660)
- [N-(1,3-dimethylbutyl)-N'-phenyl-1,4-phenylenediamine results in increased abundance of N-(1,3-dimethylbutyl)-N'-phenyl-p-phenylenediamine quinone] which results in increased expression of KCNJ9 mRNA (PMID 38574660)
- [N-(1,3-dimethylbutyl)-N'-phenyl-1,4-phenylenediamine results in increased abundance of N-(1,3-dimethylbutyl)-N'-phenyl-p-phenylenediamine quinone] which results in increased expression of KCTD16 mRNA (PMID 38574660)
- [N-(1,3-dimethylbutyl)-N'-phenyl-1,4-phenylenediamine results in increased abundance of N-(1,3-dimethylbutyl)-N'-phenyl-p-phenylenediamine quinone] which results in decreased expression of KDM6A mRNA (PMID 38574660)
- [N-(1,3-dimethylbutyl)-N'-phenyl-1,4-phenylenediamine results in increased abundance of N-(1,3-dimethylbutyl)-N'-phenyl-p-phenylenediamine quinone] which results in decreased expression of KDM7A mRNA (PMID 38574660)
- [N-(1,3-dimethylbutyl)-N'-phenyl-1,4-phenylenediamine results in increased abundance of N-(1,3-dimethylbutyl)-N'-phenyl-p-phenylenediamine quinone] which results in decreased expression of KHNYN mRNA (PMID 38574660)
- [N-(1,3-dimethylbutyl)-N'-phenyl-1,4-phenylenediamine results in increased abundance of N-(1,3-dimethylbutyl)-N'-phenyl-p-phenylenediamine quinone] which results in increased expression of KIF18B mRNA (PMID 38574660)
- [N-(1,3-dimethylbutyl)-N'-phenyl-1,4-phenylenediamine results in increased abundance of N-(1,3-dimethylbutyl)-N'-phenyl-p-phenylenediamine quinone] which results in increased expression of KIF19A mRNA (PMID 38574660)
- [N-(1,3-dimethylbutyl)-N'-phenyl-1,4-phenylenediamine results in increased abundance of N-(1,3-dimethylbutyl)-N'-phenyl-p-phenylenediamine quinone] which results in decreased expression of KIF21A mRNA (PMID 38574660)
- [N-(1,3-dimethylbutyl)-N'-phenyl-1,4-phenylenediamine results in increased abundance of N-(1,3-dimethylbutyl)-N'-phenyl-p-phenylenediamine quinone] which results in decreased expression of KIF4 mRNA (PMID 38574660)
- [N-(1,3-dimethylbutyl)-N'-phenyl-1,4-phenylenediamine results in increased abundance of N-(1,3-dimethylbutyl)-N'-phenyl-p-phenylenediamine quinone] which results in decreased expression of KIF5B mRNA (PMID 38574660)
- [N-(1,3-dimethylbutyl)-N'-phenyl-1,4-phenylenediamine results in increased abundance of N-(1,3-dimethylbutyl)-N'-phenyl-p-phenylenediamine quinone] which results in increased expression of KIFC3 mRNA (PMID 38574660)
- [N-(1,3-dimethylbutyl)-N'-phenyl-1,4-phenylenediamine results in increased abundance of N-(1,3-dimethylbutyl)-N'-phenyl-p-phenylenediamine quinone] which results in decreased expression of KIT mRNA (PMID 38574660)
- [N-(1,3-dimethylbutyl)-N'-phenyl-1,4-phenylenediamine results in increased abundance of N-(1,3-dimethylbutyl)-N'-phenyl-p-phenylenediamine quinone] which results in decreased expression of KITL mRNA (PMID 38574660)
- [N-(1,3-dimethylbutyl)-N'-phenyl-1,4-phenylenediamine results in increased abundance of N-(1,3-dimethylbutyl)-N'-phenyl-p-phenylenediamine quinone] which results in increased expression of KLC3 mRNA (PMID 38574660)
- [N-(1,3-dimethylbutyl)-N'-phenyl-1,4-phenylenediamine results in increased abundance of N-(1,3-dimethylbutyl)-N'-phenyl-p-phenylenediamine quinone] which results in decreased expression of KLHL14 mRNA (PMID 38574660)
- [N-(1,3-dimethylbutyl)-N'-phenyl-1,4-phenylenediamine results in increased abundance of N-(1,3-dimethylbutyl)-N'-phenyl-p-phenylenediamine quinone] which results in decreased expression of KLHL22 mRNA (PMID 38574660)
- [N-(1,3-dimethylbutyl)-N'-phenyl-1,4-phenylenediamine results in increased abundance of N-(1,3-dimethylbutyl)-N'-phenyl-p-phenylenediamine quinone] which results in decreased expression of KLHL23 mRNA (PMID 38574660)
- [N-(1,3-dimethylbutyl)-N'-phenyl-1,4-phenylenediamine results in increased abundance of N-(1,3-dimethylbutyl)-N'-phenyl-p-phenylenediamine quinone] which results in increased expression of KLHL25 mRNA (PMID 38574660)
- [N-(1,3-dimethylbutyl)-N'-phenyl-1,4-phenylenediamine results in increased abundance of N-(1,3-dimethylbutyl)-N'-phenyl-p-phenylenediamine quinone] which results in decreased expression of KLK1B24 mRNA (PMID 38574660)
- [N-(1,3-dimethylbutyl)-N'-phenyl-1,4-phenylenediamine results in increased abundance of N-(1,3-dimethylbutyl)-N'-phenyl-p-phenylenediamine quinone] which results in increased expression of KLK1B26 mRNA (PMID 38574660)
- [N-(1,3-dimethylbutyl)-N'-phenyl-1,4-phenylenediamine results in increased abundance of N-(1,3-dimethylbutyl)-N'-phenyl-p-phenylenediamine quinone] which results in increased expression of KLK1B8 mRNA (PMID 38574660)
- [N-(1,3-dimethylbutyl)-N'-phenyl-1,4-phenylenediamine results in increased abundance of N-(1,3-dimethylbutyl)-N'-phenyl-p-phenylenediamine quinone] which results in decreased expression of KMT2A mRNA (PMID 38574660)
- [N-(1,3-dimethylbutyl)-N'-phenyl-1,4-phenylenediamine results in increased abundance of N-(1,3-dimethylbutyl)-N'-phenyl-p-phenylenediamine quinone] which results in increased expression of KRT14 mRNA (PMID 38574660)
- [N-(1,3-dimethylbutyl)-N'-phenyl-1,4-phenylenediamine results in increased abundance of N-(1,3-dimethylbutyl)-N'-phenyl-p-phenylenediamine quinone] which results in increased expression of KRT19 mRNA (PMID 38574660)
- [N-(1,3-dimethylbutyl)-N'-phenyl-1,4-phenylenediamine results in increased abundance of N-(1,3-dimethylbutyl)-N'-phenyl-p-phenylenediamine quinone] which results in decreased expression of KTN1 mRNA (PMID 38574660)
- [N-(1,3-dimethylbutyl)-N'-phenyl-1,4-phenylenediamine results in increased abundance of N-(1,3-dimethylbutyl)-N'-phenyl-p-phenylenediamine quinone] which results in decreased expression of KYAT3 mRNA (PMID 38574660)
- [N-(1,3-dimethylbutyl)-N'-phenyl-1,4-phenylenediamine results in increased abundance of N-(1,3-dimethylbutyl)-N'-phenyl-p-phenylenediamine quinone] which results in decreased expression of LACTB mRNA (PMID 38574660)
- [N-(1,3-dimethylbutyl)-N'-phenyl-1,4-phenylenediamine results in increased abundance of N-(1,3-dimethylbutyl)-N'-phenyl-p-phenylenediamine quinone] which results in decreased expression of LEPROTL1 mRNA (PMID 38574660)
- [N-(1,3-dimethylbutyl)-N'-phenyl-1,4-phenylenediamine results in increased abundance of N-(1,3-dimethylbutyl)-N'-phenyl-p-phenylenediamine quinone] which results in increased expression of LHB mRNA (PMID 38574660)
- [N-(1,3-dimethylbutyl)-N'-phenyl-1,4-phenylenediamine results in increased abundance of N-(1,3-dimethylbutyl)-N'-phenyl-p-phenylenediamine quinone] which results in decreased expression of LIFR mRNA (PMID 38574660)
- [N-(1,3-dimethylbutyl)-N'-phenyl-1,4-phenylenediamine results in increased abundance of N-(1,3-dimethylbutyl)-N'-phenyl-p-phenylenediamine quinone] which results in increased expression of LIMD2 mRNA (PMID 38574660)
- [N-(1,3-dimethylbutyl)-N'-phenyl-1,4-phenylenediamine results in increased abundance of N-(1,3-dimethylbutyl)-N'-phenyl-p-phenylenediamine quinone] which results in decreased expression of LIPA mRNA (PMID 38574660)
- [N-(1,3-dimethylbutyl)-N'-phenyl-1,4-phenylenediamine results in increased abundance of N-(1,3-dimethylbutyl)-N'-phenyl-p-phenylenediamine quinone] which results in increased expression of LKAAEAR1 mRNA (PMID 38574660)
- [N-(1,3-dimethylbutyl)-N'-phenyl-1,4-phenylenediamine results in increased abundance of N-(1,3-dimethylbutyl)-N'-phenyl-p-phenylenediamine quinone] which results in increased expression of LMNTD2 mRNA (PMID 38574660)
- [N-(1,3-dimethylbutyl)-N'-phenyl-1,4-phenylenediamine results in increased abundance of N-(1,3-dimethylbutyl)-N'-phenyl-p-phenylenediamine quinone] which results in increased expression of LMTK3 mRNA (PMID 38574660)
- [N-(1,3-dimethylbutyl)-N'-phenyl-1,4-phenylenediamine results in increased abundance of N-(1,3-dimethylbutyl)-N'-phenyl-p-phenylenediamine quinone] which results in decreased expression of LNPEP mRNA (PMID 38574660)
- [N-(1,3-dimethylbutyl)-N'-phenyl-1,4-phenylenediamine results in increased abundance of N-(1,3-dimethylbutyl)-N'-phenyl-p-phenylenediamine quinone] which results in decreased expression of LONRF3 mRNA (PMID 38574660)
- [N-(1,3-dimethylbutyl)-N'-phenyl-1,4-phenylenediamine results in increased abundance of N-(1,3-dimethylbutyl)-N'-phenyl-p-phenylenediamine quinone] which results in increased expression of LOXHD1 mRNA (PMID 38574660)
- [N-(1,3-dimethylbutyl)-N'-phenyl-1,4-phenylenediamine results in increased abundance of N-(1,3-dimethylbutyl)-N'-phenyl-p-phenylenediamine quinone] which results in increased expression of LOXL4 mRNA (PMID 38574660)
- [N-(1,3-dimethylbutyl)-N'-phenyl-1,4-phenylenediamine results in increased abundance of N-(1,3-dimethylbutyl)-N'-phenyl-p-phenylenediamine quinone] which results in decreased expression of LRIG3 mRNA (PMID 38574660)
- [N-(1,3-dimethylbutyl)-N'-phenyl-1,4-phenylenediamine results in increased abundance of N-(1,3-dimethylbutyl)-N'-phenyl-p-phenylenediamine quinone] which results in decreased expression of LRP6 mRNA (PMID 38574660)
- [N-(1,3-dimethylbutyl)-N'-phenyl-1,4-phenylenediamine results in increased abundance of N-(1,3-dimethylbutyl)-N'-phenyl-p-phenylenediamine quinone] which results in increased expression of LRRC29 mRNA (PMID 38574660)
- [N-(1,3-dimethylbutyl)-N'-phenyl-1,4-phenylenediamine results in increased abundance of N-(1,3-dimethylbutyl)-N'-phenyl-p-phenylenediamine quinone] which results in increased expression of LRTM2 mRNA (PMID 38574660)
- [N-(1,3-dimethylbutyl)-N'-phenyl-1,4-phenylenediamine results in increased abundance of N-(1,3-dimethylbutyl)-N'-phenyl-p-phenylenediamine quinone] which results in increased expression of LRWD1 mRNA (PMID 38574660)
- [N-(1,3-dimethylbutyl)-N'-phenyl-1,4-phenylenediamine results in increased abundance of N-(1,3-dimethylbutyl)-N'-phenyl-p-phenylenediamine quinone] which results in increased expression of LSMEM2 mRNA (PMID 38574660)
- [N-(1,3-dimethylbutyl)-N'-phenyl-1,4-phenylenediamine results in increased abundance of N-(1,3-dimethylbutyl)-N'-phenyl-p-phenylenediamine quinone] which results in increased expression of LYPD6B mRNA (PMID 38574660)
- [N-(1,3-dimethylbutyl)-N'-phenyl-1,4-phenylenediamine results in increased abundance of N-(1,3-dimethylbutyl)-N'-phenyl-p-phenylenediamine quinone] which results in increased expression of MACROH2A3 mRNA (PMID 38574660)
- [N-(1,3-dimethylbutyl)-N'-phenyl-1,4-phenylenediamine results in increased abundance of N-(1,3-dimethylbutyl)-N'-phenyl-p-phenylenediamine quinone] which results in decreased expression of MAD2L1 mRNA (PMID 38574660)
- [N-(1,3-dimethylbutyl)-N'-phenyl-1,4-phenylenediamine results in increased abundance of N-(1,3-dimethylbutyl)-N'-phenyl-p-phenylenediamine quinone] which results in decreased expression of MAGEC2 mRNA (PMID 38574660)
- [N-(1,3-dimethylbutyl)-N'-phenyl-1,4-phenylenediamine results in increased abundance of N-(1,3-dimethylbutyl)-N'-phenyl-p-phenylenediamine quinone] which results in decreased expression of MALT1 mRNA (PMID 38574660)
- [N-(1,3-dimethylbutyl)-N'-phenyl-1,4-phenylenediamine results in increased abundance of N-(1,3-dimethylbutyl)-N'-phenyl-p-phenylenediamine quinone] which results in decreased expression of MAN2A1 mRNA (PMID 38574660)
- [N-(1,3-dimethylbutyl)-N'-phenyl-1,4-phenylenediamine results in increased abundance of N-(1,3-dimethylbutyl)-N'-phenyl-p-phenylenediamine quinone] which results in decreased expression of MANSC4 mRNA (PMID 38574660)
- [N-(1,3-dimethylbutyl)-N'-phenyl-1,4-phenylenediamine results in increased abundance of N-(1,3-dimethylbutyl)-N'-phenyl-p-phenylenediamine quinone] which results in decreased expression of MAP1B mRNA (PMID 38574660)
- [N-(1,3-dimethylbutyl)-N'-phenyl-1,4-phenylenediamine results in increased abundance of N-(1,3-dimethylbutyl)-N'-phenyl-p-phenylenediamine quinone] which results in increased expression of MAP1LC3A mRNA (PMID 38574660)
- [N-(1,3-dimethylbutyl)-N'-phenyl-1,4-phenylenediamine results in increased abundance of N-(1,3-dimethylbutyl)-N'-phenyl-p-phenylenediamine quinone] which results in decreased expression of MAP2K4 mRNA (PMID 38574660)
- [N-(1,3-dimethylbutyl)-N'-phenyl-1,4-phenylenediamine results in increased abundance of N-(1,3-dimethylbutyl)-N'-phenyl-p-phenylenediamine quinone] which results in decreased expression of MAP7D2 mRNA (PMID 38574660)
- [N-(1,3-dimethylbutyl)-N'-phenyl-1,4-phenylenediamine results in increased abundance of N-(1,3-dimethylbutyl)-N'-phenyl-p-phenylenediamine quinone] which results in decreased expression of MAPK1 mRNA (PMID 38574660)
- [N-(1,3-dimethylbutyl)-N'-phenyl-1,4-phenylenediamine results in increased abundance of N-(1,3-dimethylbutyl)-N'-phenyl-p-phenylenediamine quinone] which results in decreased expression of MAPK1 protein (PMID 38574660)
- [N-(1,3-dimethylbutyl)-N'-phenyl-1,4-phenylenediamine results in increased abundance of N-(1,3-dimethylbutyl)-N'-phenyl-p-phenylenediamine quinone] which results in decreased expression of MAPK14 mRNA (PMID 38574660)
- [N-(1,3-dimethylbutyl)-N'-phenyl-1,4-phenylenediamine results in increased abundance of N-(1,3-dimethylbutyl)-N'-phenyl-p-phenylenediamine quinone] which results in increased expression of MAPK8IP2 mRNA (PMID 38574660)
- [N-(1,3-dimethylbutyl)-N'-phenyl-1,4-phenylenediamine results in increased abundance of N-(1,3-dimethylbutyl)-N'-phenyl-p-phenylenediamine quinone] which results in decreased expression of MAPRE1 mRNA (PMID 38574660)
- [N-(1,3-dimethylbutyl)-N'-phenyl-1,4-phenylenediamine results in increased abundance of N-(1,3-dimethylbutyl)-N'-phenyl-p-phenylenediamine quinone] which results in increased expression of MARK1-PS1 mRNA (PMID 38574660)
- [N-(1,3-dimethylbutyl)-N'-phenyl-1,4-phenylenediamine results in increased abundance of N-(1,3-dimethylbutyl)-N'-phenyl-p-phenylenediamine quinone] which results in decreased expression of MBNL2 mRNA (PMID 38574660)
- [N-(1,3-dimethylbutyl)-N'-phenyl-1,4-phenylenediamine results in increased abundance of N-(1,3-dimethylbutyl)-N'-phenyl-p-phenylenediamine quinone] which results in decreased expression of MBOAT2 mRNA (PMID 38574660)
- [N-(1,3-dimethylbutyl)-N'-phenyl-1,4-phenylenediamine results in increased abundance of N-(1,3-dimethylbutyl)-N'-phenyl-p-phenylenediamine quinone] which results in increased expression of MCAT mRNA (PMID 38574660)
- [N-(1,3-dimethylbutyl)-N'-phenyl-1,4-phenylenediamine results in increased abundance of N-(1,3-dimethylbutyl)-N'-phenyl-p-phenylenediamine quinone] which results in decreased expression of MCM4 mRNA (PMID 38574660)
- [N-(1,3-dimethylbutyl)-N'-phenyl-1,4-phenylenediamine results in increased abundance of N-(1,3-dimethylbutyl)-N'-phenyl-p-phenylenediamine quinone] which results in increased expression of MEA1 mRNA (PMID 38574660)
- [N-(1,3-dimethylbutyl)-N'-phenyl-1,4-phenylenediamine results in increased abundance of N-(1,3-dimethylbutyl)-N'-phenyl-p-phenylenediamine quinone] which results in decreased expression of MED12L mRNA (PMID 38574660)
- [N-(1,3-dimethylbutyl)-N'-phenyl-1,4-phenylenediamine results in increased abundance of N-(1,3-dimethylbutyl)-N'-phenyl-p-phenylenediamine quinone] which results in increased expression of MED16 mRNA (PMID 38574660)
- [N-(1,3-dimethylbutyl)-N'-phenyl-1,4-phenylenediamine results in increased abundance of N-(1,3-dimethylbutyl)-N'-phenyl-p-phenylenediamine quinone] which results in increased expression of MED9OS mRNA (PMID 38574660)
- [N-(1,3-dimethylbutyl)-N'-phenyl-1,4-phenylenediamine results in increased abundance of N-(1,3-dimethylbutyl)-N'-phenyl-p-phenylenediamine quinone] which results in decreased expression of MEF2A mRNA (PMID 38574660)
- [N-(1,3-dimethylbutyl)-N'-phenyl-1,4-phenylenediamine results in increased abundance of N-(1,3-dimethylbutyl)-N'-phenyl-p-phenylenediamine quinone] which results in increased expression of MESP1 mRNA (PMID 38574660)
- [N-(1,3-dimethylbutyl)-N'-phenyl-1,4-phenylenediamine results in increased abundance of N-(1,3-dimethylbutyl)-N'-phenyl-p-phenylenediamine quinone] which results in increased expression of MEX3D mRNA (PMID 38574660)
- [N-(1,3-dimethylbutyl)-N'-phenyl-1,4-phenylenediamine results in increased abundance of N-(1,3-dimethylbutyl)-N'-phenyl-p-phenylenediamine quinone] which results in decreased expression of MFAP1A mRNA (PMID 38574660)
- [N-(1,3-dimethylbutyl)-N'-phenyl-1,4-phenylenediamine results in increased abundance of N-(1,3-dimethylbutyl)-N'-phenyl-p-phenylenediamine quinone] which results in decreased expression of MFAP1B mRNA (PMID 38574660)
- [N-(1,3-dimethylbutyl)-N'-phenyl-1,4-phenylenediamine results in increased abundance of N-(1,3-dimethylbutyl)-N'-phenyl-p-phenylenediamine quinone] which results in decreased expression of MFGE8 mRNA (PMID 38574660)
- [N-(1,3-dimethylbutyl)-N'-phenyl-1,4-phenylenediamine results in increased abundance of N-(1,3-dimethylbutyl)-N'-phenyl-p-phenylenediamine quinone] which results in decreased expression of MFSD1 mRNA (PMID 38574660)
- [N-(1,3-dimethylbutyl)-N'-phenyl-1,4-phenylenediamine results in increased abundance of N-(1,3-dimethylbutyl)-N'-phenyl-p-phenylenediamine quinone] which results in increased expression of MFSD12 mRNA (PMID 38574660)
- [N-(1,3-dimethylbutyl)-N'-phenyl-1,4-phenylenediamine results in increased abundance of N-(1,3-dimethylbutyl)-N'-phenyl-p-phenylenediamine quinone] which results in decreased expression of MIA2 mRNA (PMID 38574660)
- [N-(1,3-dimethylbutyl)-N'-phenyl-1,4-phenylenediamine results in increased abundance of N-(1,3-dimethylbutyl)-N'-phenyl-p-phenylenediamine quinone] which results in increased expression of MICAL3 mRNA (PMID 38574660)
- [N-(1,3-dimethylbutyl)-N'-phenyl-1,4-phenylenediamine results in increased abundance of N-(1,3-dimethylbutyl)-N'-phenyl-p-phenylenediamine quinone] which results in decreased expression of MICU2 mRNA (PMID 38574660)
- [N-(1,3-dimethylbutyl)-N'-phenyl-1,4-phenylenediamine results in increased abundance of N-(1,3-dimethylbutyl)-N'-phenyl-p-phenylenediamine quinone] which results in decreased expression of MID2 mRNA (PMID 38574660)
- [N-(1,3-dimethylbutyl)-N'-phenyl-1,4-phenylenediamine results in increased abundance of N-(1,3-dimethylbutyl)-N'-phenyl-p-phenylenediamine quinone] which results in decreased expression of MIER1 mRNA (PMID 38574660)
- [N-(1,3-dimethylbutyl)-N'-phenyl-1,4-phenylenediamine results in increased abundance of N-(1,3-dimethylbutyl)-N'-phenyl-p-phenylenediamine quinone] which results in decreased expression of MIR186 mRNA (PMID 38574660)
- [N-(1,3-dimethylbutyl)-N'-phenyl-1,4-phenylenediamine results in increased abundance of N-(1,3-dimethylbutyl)-N'-phenyl-p-phenylenediamine quinone] which results in increased expression of MIR339 mRNA (PMID 38574660)
- [N-(1,3-dimethylbutyl)-N'-phenyl-1,4-phenylenediamine results in increased abundance of N-(1,3-dimethylbutyl)-N'-phenyl-p-phenylenediamine quinone] which results in increased expression of MIR5125 mRNA (PMID 38574660)
- [N-(1,3-dimethylbutyl)-N'-phenyl-1,4-phenylenediamine results in increased abundance of N-(1,3-dimethylbutyl)-N'-phenyl-p-phenylenediamine quinone] which results in decreased expression of MIR7241 mRNA (PMID 38574660)
- [N-(1,3-dimethylbutyl)-N'-phenyl-1,4-phenylenediamine results in increased abundance of N-(1,3-dimethylbutyl)-N'-phenyl-p-phenylenediamine quinone] which results in increased expression of MISFA mRNA (PMID 38574660)
- [N-(1,3-dimethylbutyl)-N'-phenyl-1,4-phenylenediamine results in increased abundance of N-(1,3-dimethylbutyl)-N'-phenyl-p-phenylenediamine quinone] which results in decreased expression of MKI67 mRNA (PMID 38574660)
- [N-(1,3-dimethylbutyl)-N'-phenyl-1,4-phenylenediamine results in increased abundance of N-(1,3-dimethylbutyl)-N'-phenyl-p-phenylenediamine quinone] which results in decreased expression of MMD2 mRNA (PMID 38574660)
- [N-(1,3-dimethylbutyl)-N'-phenyl-1,4-phenylenediamine results in increased abundance of N-(1,3-dimethylbutyl)-N'-phenyl-p-phenylenediamine quinone] which results in increased expression of MMP2 mRNA (PMID 38574660)
- [N-(1,3-dimethylbutyl)-N'-phenyl-1,4-phenylenediamine results in increased abundance of N-(1,3-dimethylbutyl)-N'-phenyl-p-phenylenediamine quinone] which results in decreased expression of MOB1A mRNA (PMID 38574660)
